Curated chemical-gene interactions, Comparative Toxicogenomics Database
Organism: Mus musculus

Interactions in context:
- Berberine inhibits the reaction [[Dextran Sulfate co-treated with the compound] results in increased expression of IGF2BP3 protein] (PMID 36822301)
- [Dextran Sulfate co-treated with the compound] results in increased expression of IGF2BP3 protein (PMID 36822301)

Compound: azomethane (MeSH C001825)
